Organisms with evidence: Homo sapiens, Escherichia coli str. K-12 substr. MG1655, Glycine max, Saccharomyces cerevisiae, Arabidopsis thaliana
Source: MetaCyc

Reactions in order:
1. IMP + H2O + NAD+ <=> XMP + NADH + H+ (EC 1.1.1.205)
   enzyme: inosine-5'-monophosphate dehydrogenase [Homo sapiens], encoded by IMPDH1 (P20839); inhibited by mizoribine 5'-monophosphate (competitive)
   enzyme: inosine-5'-monophosphate dehydrogenase, gene not recorded
   enzyme: inosine 5'-monophosphate dehydrogenase [Escherichia coli], encoded by guaB (b2508); activated by K+, Cs+, ammonium, Rb+; inhibited by ATP, GMP (competitive), ribavirin-5'-monophosphate, ppGpp (competitive), 3-deaza-GMP, XMP (competitive); located in cytosol
   enzyme: IMP dehydrogenase, gene not recorded (protein IMP dehydrogenase monomer)
   enzyme: inosine-5'-monophosphate dehydrogenase [Homo sapiens], encoded by IMPDH2 (P12268)
   enzyme: inosine 5'-monophosphate dehydrogenase [Glycine max], encoded by IMPDH
2. XMP + H2O + L-glutamine + ATP => 2 H+ + L-glutamate + GMP + diphosphate + AMP (EC 6.3.5.2)
   enzyme: GMP synthase [Saccharomyces cerevisiae], encoded by GUA1 (YMR217W)
   enzyme: xanthosine-5'-phosphate:L-glutamine amido-ligase (AMP-forming) [Escherichia coli], encoded by guaA (b2507); cofactors: Mg2+; inhibited by 5,5'-dithio-bis-2-nitrobenzoate, 6-diazo-5-oxo-L-norleucine (irreversible), tris, 3-bromopyruvate, psicofuranine (irreversible), N2-hydroxyguanosine 5'-monophosphate (competitive), diphosphate (competitive), acivicin, p-chloromercuribenzoate; located in cytosol
3. ATP + GMP <=> ADP + GDP (EC 2.7.4.8)
   enzyme: guanylate kinase [Escherichia coli], encoded by gmk (b3648); cofactors: Mg2+; activated by ammonium, K+; inhibited by AMP, dGTP (competitive), IMP, dXMP, guanosine (competitive), GDP (competitive), GTP (competitive); located in cytosol
   enzyme: GMP kinase [Saccharomyces cerevisiae], encoded by GUK1 (YDR454C); cofactors: Mg2+
   enzyme: GMP kinase [Homo sapiens], encoded by GUK1 (Q16774); located in cytosol
   enzyme: GMP kinase [Arabidopsis thaliana], encoded by AGK1 (At2g41880)
4. ATP + GDP => ADP + GTP (EC 2.7.4.6)
   enzyme: GDP kinase [Saccharomyces cerevisiae], encoded by YNK1 (YKL067W)
   enzyme: GDP kinase [Escherichia coli], encoded by ndk (b2518), adk (b0474); located in cytosol
   enzyme: GDP kinase [Homo sapiens], encoded by NME1 (P15531) + NME2 (P22392)
   enzyme: GDP kinase [Arabidopsis thaliana], encoded by NDPK1 (At4g09320)

Genes (15): IMPDH1, guaB, IMPDH2, IMPDH, GUA1, guaA, gmk, GUK1, AGK1, YNK1, ndk, adk, NME1, NME2, NDPK1

Pathway name: guanosine ribonucleotides de novo biosynthesis

Identifier: PWY-7221
Pathway class: Purine Riboucleotide De Novo Biosynthesis
Part of: superpathway of guanosine nucleotides de novo biosynthesis II; superpathway of purine nucleotide salvage; superpathway of guanosine nucleotides de novo biosynthesis I; superpathway of purine nucleotides de novo biosynthesis I
Linked pathways: IMP -> Inosine-5'-phosphate Biosynthesis; GDP -> guanosine deoxyribonucleotides de novo biosynthesis I; GTP -> guanosine deoxyribonucleotides de novo biosynthesis II
Expected taxonomic range: Eukaryota; Archaea; Bacteria
